MNXR178516: RXN0-6571.c

Reaction: CPLX0-8069 = G7594-MONOMER + Ni(2+)
Not balanced or not checked.
Compounds:
- CPLX0-8069 (MNXM507187; seedM:cpd29178)
- G7594-MONOMER (MNXM521738; seedM:cpd29282)
- Ni(2+) (MNXM731950; chebi:49786), Ni, charge 2, SMILES [Ni+2]

The same reaction in each source database:
- ModelSEED rxn28781 (RXN0-6571.c): Ni2+ + G7594-MONOMER = CPLX0-8069
